TRM8 (SGD:S000002360)
Organism: Saccharomyces cerevisiae S288C
Type: Gene Ontology causal activity model

Annotated activities:
- TRM8 acts in tRNA (guanine-N7)-methylation [PMID 17382321]
- TRM8 has tRNA (guanine(46)-N7)-methyltransferase activity [PMID 17382321]
Other statements:
- TRM8 (located in nucleus) [PMID 14562095]
- TRM8 (part of tRNA (m7G46) methyltransferase complex) [PMID 12403464]
- tRNA (guanine(46)-N7)-methyltransferase activity
- tRNA (guanine-N7)-methylation
- tRNA (m7G46) methyltransferase complex